# colanic acid building blocks biosynthesis

Organism: Pseudomonas aeruginosa PAO1
Source: PAMDB

## Proteins
Glucose-6-phosphate isomerase (pgi, PA4732); phosphomannomutase AlgC (algC, PA5322)

## Metabolites
GDP-4-Dehydro-6-deoxy-D-mannose; NADH; Water; NADP; NADPH; Pyrophosphate; Beta-D-Glucose 6-phosphate; Uridine triphosphate; Uridine diphosphate glucose; Beta-D-Fructose 6-phosphate; Uridine diphosphategalactose; Beta-D-Glucose; Hydrogen Ion; D-Fructose; NAD; Uridine diphosphate glucuronic acid; Fructose 6-phosphate; Guanosine diphosphate mannose; Guanosine triphosphate